Drug: Ciforadenant (USAN)
KEGG drug D11547

Properties:
- Formula: C20H21N7O3
- Exact mass: 407.1706
- Mol weight: 407.43

Efficacy:
- Antineoplastic, Adenosine A2A receptor antagonist

Targets:
- ADORA2A

Pathways of the targets:
- cAMP signaling pathway (hsa04024)
- Neuroactive ligand-receptor interaction (hsa04080)

Classification:
- Target-based classification of drugs > G Protein-coupled receptors > Rhodopsin family > Adenosine > ADORA2A

Cross-references:
- CAS: 1202402-40-1
- PubChem: 384585523
